MNXR161320: Phospholipid: diacylglycerol acyltransferase (16:1(9Z)/20:5(5Z,8Z,11Z,14Z,17Z)/18:2(9Z,12Z))

Reaction: 1,2-Diacyl-sn-glycerol(16:1(9Z)/20:5(5Z,8Z,11Z,14Z,17Z)) + Phosphatidylethanolamine(18:1(9Z)/18:2(9Z,12Z)) = Triacylglycerol (16:1(9Z)/20:5(5Z,8Z,11Z,14Z,17Z)/18:2(9Z,12Z)) + 1-Oleoylglycerophosphoethanolamine (Delta 9)
Not balanced or not checked.

The same reaction in each source database:
- BiGG PLDAGAT_HDE_EPA_LNA_PE_14_c (Phospholipid: diacylglycerol acyltransferase (16:1(9Z)/20:5(5Z,8Z,11Z,14Z,17Z)/18:2(9Z,12Z))): 1-Acyl-sn-glycero-3-phosphoethanolamine (n-C18:1) + Triacylglycerol (16:1(9Z)/20:5(5Z,8Z,11Z,14Z,17Z)/18:2(9Z,12Z)) = 1,2-Diacyl-sn-glycerol(16:1(9Z)/20:5(5Z,8Z,11Z,14Z,17Z)) + Phosphatidylethanolamine(18:1(9Z)/18:2(9Z,12Z))
